Generation of the prostanoids through metabolism of arachidonic acid
The thromboxane synthase and receptor signaling pathway in cancer: an emerging paradigm in cancer progression and metastasis. Prasanna Ekambara, et al. Cancer Metastasis Rev. ;30(0):397-408. PMC4175445, F1

Generation of the prostanoids through metabolism of arachidonic acid. Arachidonic acid can be metabolized into different bioactive lipids by one of three distinct signaling pathways; the cyclooxygenase (COX), the lipoxygenase, and the P-450 epoxygenase pathways. The COX-isoforms-COX-1 and COX-2 are responsible for the conversion of AA to PGH2, the first step in the generation of TXA2. Thromboxane synthase (TXA2S) then catalyzes the conversion of the COX product, PGH2 to TXA2
